# NagR regulon

Organism: Enterococcus faecium DO
Source: RegPrecise 3
Regulator type: Transcription factor
Size: 3 genes in 3 operons
Method: comparative genomics reconstruction; positions are relative to the first gene's start codon

Regulated operons:
Operon nagA
  Site: TAAATGGTGTAGACCATTCT at -78 (score 4.8)
  nagA (EfaeDRAFT_0059): N-acetylglucosamine-6-phosphate deacetylase (EC 3.5.1.25)
Operon glmS
  Site: AATTTGATATATACCAATTT at -303 (score 5.5)
  glmS (EfaeDRAFT_1422): Glucosamine--fructose-6-phosphate aminotransferase [isomerizing] (EC 2.6.1.16)
Operon fbp
  Sites: TTTTTTGTATAGACCTATTT at -113 (score 5); AATGTTGAGTATACCAATTT at -34 (score 4.2)
  fbp (EfaeDRAFT_1936): Fructose-1,6-bisphosphatase, Bacillus type (EC 3.1.3.11)

Biological process: N-acetylglucosamine utilization
Effector: N-acetylglucosamine-6-phosphate
Regulator family: GntR/Others
Regulog: NagR - Enterococcaceae
